MNXR150212: glutathione:glutathionylspermidine amidase

Reaction: glutathionylspermidine (MNXM1371114) + glutathione (MNXM490899) = trypanothione (MNXM1596) + H2O (WATER)
Mass and charge balanced.
Compounds:
- glutathionylspermidine (MNXM1371114; chebi:57835), C17H36N6O5S, charge 2, SMILES [NH3+]CCCC[NH2+]CCCNC(=O)CNC(=O)[C@H](CS)NC(=O)CC[C@H]([NH3+])C(=O)[O-]
- glutathione (MNXM490899; chebi:57925), C10H16N3O6S, charge -1, SMILES [NH3+][C@@H](CCC(=O)N[C@@H](CS)C(=O)NCC(=O)[O-])C(=O)[O-]
- trypanothione (MNXM1596; chebi:58290), C27H50N9O10S2, charge 1, SMILES [NH3+][C@@H](CCC(=O)N[C@@H](CS)C(=O)NCC(=O)NCCCC[NH2+]CCCNC(=O)CNC(=O)[C@H](CS)NC(=O)CC[C@H]([NH3+])C(=O)[O-])C(=O)[O-]
- H2O (WATER; mnx:WATER), H2O, charge 0, SMILES [H]O[H]
EC numbers: 3.5.1.-

The same reaction in each source database:
- KEGG R08350 (glutathione:glutathionylspermidine amidase): Trypanothione + H2O <=> Glutathione + Glutathionylspermidine
- ModelSEED rxn12040 (glutathione:glutathionylspermidine amidase; R08350): H2O + TSH = GSH + Glutathionylspermidine
